Possible Homo sapiens genes, matched automatically to the figure's text: AKT1, PIK3CD, AKT2, PIK3R5, PI3, INPPL1, PIK3CA, PIK3CG, ABL1, PIK3R3, PIK3CB, AKT3, PIK3R4, PIK3R6

Caption: Schematic of the proposed signaling pathway. Under physiological conditions, nephrin is phosphorylated by the Src kinase Fyn to a certain degree in podocytes. Phospho-nephrin recruits c-Abl, resulting in autoinhibition of c-Abl activation. Phospho-nephrin is decreased in the presence of Ang II. After nephrin dephosphorylation, c-Abl is released from nephrin and activated. c-Abl activation results in the recruitment and phosphorylation of SHIP2. Phospho-SHIP2 dephosphorylates PI(3,4,5)P3 to PI(3,4)P2, which results in Akt dephosphorylation and ultimately podocyte injury.
Paper: Angiotensin II down-regulates nephrin–Akt signaling and induces podocyte injury: roleof c-Abl. Qian Yang, et al. Mol Biol Cell. 2016 Jan 1;27(1):197-208. PMC4694757, F9
Pathway figure: The proposed signaling pathway
